# CAZyme families acting on rhamnose

Family to substrate map curated by dbCAN from CAZy.

CBM67: Fujimoto et al. [PMID : 23486481] disclosed the L-rhamnose binding activity and 3-D structure of the CBM67 of Streptomyces avermitilis alpha-L-rhamnosidase (SaRha78A); acts on L-rhamnose